Curated chemical-gene interactions, Comparative Toxicogenomics Database
Organism: Homo sapiens

The compound analog results in increased activity of protein:
- NR1I3 (PMID 26231822)

The compound results in increased activity of protein:
- NR1I3 (PMID 26231822)

Compound: 2,2',4,6-tetrachlorobiphenyl (MeSH C447028)
